# (Gal)2 (GlcNAc)4 (LFuc)1 (Man)3 (Neu5Ac)1
KEGG glycan G04169

Properties:
Mass: 2078.9
Composition: (Gal)2 (GlcNAc)4 (LFuc)1 (Man)3 (Neu5Ac)1

Cross-references:
CCSD
GlyTouCan: G30797DS
JCGGDB: JCGG-STR010745
